Curated chemical-gene interactions, Comparative Toxicogenomics Database
Organism: organism not stated

The compound results in decreased prenylation of protein:
- HRAS (PMID 9923541)

Compound: Sch 59228 (MeSH C111350)
